# Polycystin-1-E-cadherin-beta-catenin complex

Organism: Homo sapiens

## Subunits
Cadherin-1 (CDH1, UniProt P12830). E-Cad/CTF2 promotes non-amyloidogenic degradation of Abeta precursors. Has a strong inhibitory effect on APP C99 and C83 production
Catenin beta-1 (CTNNB1, UniProt P35222). Involved in signal transduction through the Wnt pathway. Nuclear beta-catenin it involved in transcriptional regulation by association with transcription factors of the TCF/LEF family
Polycystin-1 (PKD1, UniProt P98161). May be an ion-channel regulator. PKD1 and PKD2 may function through a common signaling pathway that is necessary for normal tubulogenesis. Involved in adhesive protein-protein and protein-carbohydrate interactions